DUMP biosynthesis in Escherichia coli O157:H7 (strain EC4115 / EHEC)

Class: Pyrimidine metabolism

Sub-pathway: dUMP from dCTP (dUTP route)
Step 1 of 2: dCTP deaminase, gene dcd (ECH74115_3002), UniProt B5YUC5, EC 3.5.4.13
  dCTP + H2O + H(+) = dUTP + NH4(+) [RHEA:22680]
  Function: Catalyzes the deamination of dCTP to dUTP.
  Evidence for the pathway: by sequence model
Step 2 of 2: Deoxyuridine 5'-triphosphate nucleotidohydrolase, gene dut (ECH74115_5010), UniProt B5YWD8, EC 3.6.1.23
  dUTP + H2O = dUMP + diphosphate + H(+) [RHEA:10248]
  Cofactors: Mg(2+)
  Evidence for the pathway: by sequence model
